Organism: Rhizobium etli CFN 42
Source: RegPrecise 3
Regulator type: Transcription factor
Regulation mode: repressor
Size: 4 genes in 2 operons
Method: comparative genomics reconstruction; positions are relative to the first gene's start codon

Regulated operons:
- ansP-ansA2-aspA. Site: ACCTATCAGACCGCA at -88 (score 4.3). Genes: ansP (RHE_PE00349): L-asparagine permease; ansA2 (RHE_PE00350): Atypical L-asparaginase (EC 3.5.1.1), Rhizobium type; aspA (RHE_PE00351): Aspartate ammonia-lyase (EC 4.3.1.1).
- dapA. Site: ATCTGTTCGACAGCT at -31 (score 4.9). Genes: dapA (RHE_CH03876): Dihydrodipicolinate synthase (EC 4.2.1.52).

Regulon: AnsR regulon
Biological process: Aspartate utilization; Asparagine degradation
Regulator family: GntR/Others
Regulator locus tag: RHE_PE00347, RHE_PE00348
Regulog: AnsR - Rhizobiales
